Organism: Homo sapiens
Source: HGNC, functional category of intercellular communication
Parent category: receptor

Members (1):
- SUCNR1

Category: succinate